carbazomycin B biosynthetic gene cluster from Streptomyces luteoverticillatus (MIBiG BGC0001896)

Organism: Streptomyces luteoverticillatus (NCBI taxon 66425)
Biosynthetic class: other
Locus: CP034587.1, positions 7184701-7193029
Annotation: completeness unknown, quality questionable.

Compounds
carbazomycin B: C15H15NO2, 241.1103 Da; SMILES CC1=C(C(=C(C2=C1NC3=CC=CC=C32)O)OC)C; bioactivity: antibacterial, antifungal; database ids pubchem:166449

Genes, in cluster order
EKH77_31960 (AZQ75928.1; 332 aa, - strand): methyltransferase. predicted role: biosynthetic, additional
EKH77_31965 (181 aa, - strand): SDR family NAD(P)-dependent oxidoreductase. predicted role: other
EKH77_31970 (AZQ75154.1; 332 aa, - strand): aminotransferase class I/II-fold pyridoxal phosphate-dependent enzyme. predicted role: biosynthetic, additional; domain order Aminotran_1_2
EKH77_31975 (450 aa, - strand): FAD-binding oxidoreductase. predicted role: biosynthetic, additional
EKH77_31980 (AZQ75155.1; 588 aa, - strand): thiamine pyrophosphate-binding protein. predicted role: biosynthetic, additional; domains TPP_enzyme_N, TPP_enzyme_C
EKH77_31985 (179 aa, - strand): hypothetical protein
EKH77_31990 (AZQ75156.1; 338 aa, - strand): 3-oxoacyl-ACP synthase. predicted role: biosynthetic, additional; domains fabH

References: doi:10.1007/s00284-019-01711-x